Drug: Triclonide (USAN/INN)
KEGG drug D06225

Properties:
Formula: C24H28Cl3FO4
Exact mass: 504.1037
Mol weight: 505.83

Efficacy:
Anti-inflammatory

Cross-references:
CAS: 26849-57-0
PubChem: 47207883
LigandBox: D06225
NIKKAJI: J10.428K
